The 3 TMS Na+/H+ antiporter, NhaM (NhaM) Family (TC 2.A.134)

Transporter Classification Database family. Class 2: Electrochemical Potential-driven Transporters; subclass 2.A: Porters (uniporters, symporters, antiporters).

The 3 TMS Na+/H+ antiporter, NhaM (NhaM) Family NhaM proteins are transmembrane proteins composed of about 103 amino acid residues that function as Na+(Li+, K+)/H+ antiporters (Shao et al. 2020). These antiporters are the smallest of known Na+/H+ antiporters, and thus have been designated as NhaM to represent the minimal Na+/H+antiporter. Phylogenetic analysis and protein alignments have been reported. NhaM is assembled with parallel protomers into a homo-oligomer, and oligomerization is vital for the function of this antiporter. This implies that NhaM may adopt and require an oligomer for its normal function to create a similar X-shaped structure corresponding to that of the NhaA fold (Shao et al. 2020). Many of the NhaM homologues appear (based on hydrdopathy plots) to have 4 TMSs, often in a 2 + 2 TMS topology. This suggests either that a trimeric structure may be functional (assuming a 12 TMS topology, or if a tetramer is the active form, that it may have 16 TMSs. These proteins predominat in Firmcutes although homologs outside of this phylum have been detected, assuming that their annotated organismal assignments are correct.